Pathway figure: One-Carbon Metabolism in Alzheimer’s Disease and Parkinson’s Disease Brain Tissue
Paper: One-Carbon Metabolism in Alzheimer’s Disease and Parkinson’s Disease Brain Tissue. Karel Kalecký, et al. Nutrients. 2022 Feb;14(3):599. PMC8838558, F7
Candidate Homo sapiens genes, from OCR of the figure and alias matching: MTHFR, BHMT, CBS, MTR

Caption: Overview of differentially expressed metabolites and detected pathway abnormalities by group and levodopa status. Upregulated (red) and downregulated (blue) metabolites with p-value ≤ 0.05; additionally highlighted with yellow for FDR ≤ 0.05. The lightning icons denote potentially impacted pathways (regardless of primary causality) based on abnormalities found in differential analysis and correlation analysis. Notice that the alterations revealed in DOPA− PD subjects with dementia are well reflected in metabolite concentrations after levodopa-induced Hcy challenge. Light green—enzymes; purple—vitamin B cofactors. Abbreviations: BHMT, betaine-homocysteine methyltransferase; CBS, cystathionine β-synthase; CSE, cystathionine γ-lyase; MTHF, methyltetrahydrofolate; MTHFR, methylenetetrahydrofolate reductase; MTR, methionine synthase; SAH, S-adenosylhomocysteine; SAM, S-adenosylmethionine; SHMT, serine hydroxymethyltransferase; THF, tetrahydrofolate.
